SULT2A1 (Sulfotransferase 2A1, Q06520), Homo sapiens
====================================================

Lipid metabolism enzyme curated in SwissLipids (SLP:000001650). Curated reactions: 4.

- 1 (24S)-24-hydroxycholesterol + 1 3'-phosphoadenosine-5'-phosphosulfate => 1 H+ + 1 adenosine 3',5'-bisphosphate + 1 (24S)-hydroxycholesterol 24-sulfate [RHEA:52345]
- 1 3'-phosphoadenosine-5'-phosphosulfate + 1 (24S)-24-hydroxycholesterol => 1 adenosine 3',5'-bisphosphate + 1 H+ + 1 (24S)-hydroxycholesterol 3-sulfate [RHEA:52349]
- 1 (24S)-hydroxycholesterol 24-sulfate + 1 3'-phosphoadenosine-5'-phosphosulfate => 1 (24S)-hydroxycholesterol 3,24-disulfate + 1 H+ + 1 adenosine 3',5'-bisphosphate [RHEA:52353]
- 1 3beta-hydroxyandrost-5-en-17-one + 1 3'-phosphoadenosine-5'-phosphosulfate => 1 H+ + 1 3beta-hydroxyandrost-5-en-17-one 3-sulfate + 1 adenosine 3',5'-bisphosphate [RHEA:51217]